Organism: Rickettsia bellii (strain RML369-C)

Sub-pathway: CMP-3-deoxy-D-manno-octulosonate from 3-deoxy-D-manno-octulosonate and CTP
Step 1 of 1: 3-deoxy-manno-octulosonate cytidylyltransferase, gene kdsB (RBE_0988), UniProt Q1RHU5, EC 2.7.7.38
  3-deoxy-alpha-D-manno-oct-2-ulosonate + CTP = CMP-3-deoxy-beta-D-manno-octulosonate + diphosphate [RHEA:23448]
  Location: Cytoplasm
  Evidence for the pathway: by sequence model

Pathway: CMP-3-deoxy-D-manno-octulosonate biosynthesis (nucleotide-sugar biosynthesis) in Rickettsia bellii (strain RML369-C).
